# RecQ-mediated genome instability protein 2
KEGG ortholog K15365
Symbol: RMI2

[Pathways]
* Homologous recombination (map03440)
* Fanconi anemia pathway (map03460)

[Functional classification]
* KEGG Orthology (KO) > Brite Hierarchies > Protein families: genetic information processing > DNA repair and recombination proteins
* DNA repair and recombination proteins > Eukaryotic type > DSBR (double strand breaks repair) > HR (homologous recombination) > Bloom's syndrome complex (BTR)
* DNA repair and recombination proteins > Eukaryotic type > DSBR (double strand breaks repair) > FA (Fanconi anemia) pathway > Bloom's syndrome complex (BTR)

[Genes in model organisms]
* Homo sapiens (human): RMI2
* Mus musculus (house mouse): Rmi2
* Arabidopsis thaliana (thale cress): AT1G08390
* Rattus norvegicus (rat): Rmi2
* Danio rerio (zebrafish): rmi2
* Oryza sativa japonica (Japanese rice): 9270058

[References]
* Singh TR et al. BLAP18/RMI2, a novel OB-fold-containing protein, is an essential component of the Bloom helicase-double Holliday junction dissolvasome. Genes Dev 22:2856-68 (2008) doi:10.1101/gad.1725108
